Effect of Thyroid Hormones on Adipose Tissue Flexibility
Effect of Thyroid Hormones on Adipose Tissue Flexibility. Lisa Volke, et al. Eur Thyroid J. 2021 Mar;10(1):1-9. PMC7983599, F1

Central and peripheral actions of thyroid hormones (TH) on adipose tissues. Cold exposure activates the sympathetic nervous system (SNS) and norepinephrine (NE) release. Thyrotropin-releasing hormone (TRH)-expressing neurons in the paraven­tricular nucleus (PVN) are activated upon cooling, leading to augmented sympathetic outflow and increased TH release via the hypothalamic-pituitary-thyroid axis. T3 administration in the ventromedial nucleus of the hypothalamus (VMH) further activates SNS by inhibition of AMPK phosphorylation. NE and T3 act in a synergistic manner to regulate metabolic activity. White adipose tissue (WAT) is regulated by circulating T3, as T4-converting deiodinase 2 (DIO2) is suppressed by liver X receptor (LXR). T3 enhances NE-induced lipolysis by increasing the number of β1,2-adrenergic receptors (β1,2-AR), postreceptor signaling, and expression of lipolytic enzymes as carnitine palmitoyltransferase 1α (CPT1α). Free fatty acids (FFA) serve as substrate and activator for thermogenesis in brown adipose tissue (BAT). Here, intracellular T3 is regulated by DIO2 activity, which is activated in the course of β3-adrenergic activation or by bile acids via the G protein-coupled membrane bile acid receptor (TGR5). The inhibitor LXR is suppressed by the adipokine adipocyte fatty acid-binding protein (A-FABP). T3 and adrenergic stimulation interact to increase UCP1 gene expression and substrate delivery, promoting thermogenesis. TH receptor α (TRα) mediates synergistic effects of TH signaling and SNS, whereas TRβ modulates UCP1 expression. Adrenergic actions are mediated by the cAMP/protein kinase A pathway. Green, activation; red, inhibition.

Text mining of the figure suggests these Homo sapiens genes: TRH, AR, TRO, TRB, CPT1A
